NCS-1 is a Regulator of Calcium Signaling in Health and Disease
NCS-1 is a Regulator of Calcium Signaling in Health and Disease. Göran R. Boeckel, et al. Biochim Biophys Acta Mol Cell Res. 2018 Nov;1865(11 Pt B):1660-1667. PMC6224314, F3

Paclitaxel facilitates binding of NCS-1 to InsP3R, thereby inducing Ca2+ oscillations from the ER. The increased cytosolic Ca2+ is further enhanced through activation of Ca2+ dependent TRPV4 channels. Ca2+ activates the Ca2+ dependent protease calpain, which cleaves and a number of other proteins. This creates a negative feedback loop and impairs signaling through the InsP3R. This leads to an attenuation of Ca2+ oscillations. Impaired signaling and further degradation of proteins lead to axonal damage and cell death. Lithium and ibudilast both interact with NCS-1 and prevent enhanced InsP3R activity and NCS-1 protein degradation. TRPV4 inhibitor HC-067047 reduces mechanical allodynia after paclitaxel treatment. BAPTA and other Ca2+ reducing agents have been shown to inhibit the pathway. Overexpression of calpastatin, an endogenous calpain inhibitor, as well as overexpression of NCS-1 mutations (I35H or I35A) were able to protect WT NCS-1 in human neuroblastoma cells.

Automatic matches of the figure's words to Homo sapiens gene names (unchecked): CASP1, CASP2, CASP4, CASP5, CASP6, CASP8, CASP9, CASP10, CASP12, CASP14, CASP3, CASP7, NFKB1, RELA, RELB, REL, NFKB2, SPP1, CA4, NCS1, WASF1
